Candidate Homo sapiens genes, from OCR of the figure and alias matching: CAV1, CXCL12, TAM, CD4, MTOR, FOXP3

Caption: Reciprocal impact of cancer cell metabolism on TME. (A) Oxidative Stress and TME. TAM: ROS signaling promotes M2 polarization through the ERK signaling pathway; TIL: TIL activation (differentiation in CD4+, CD8+ T cells) and expansion increase rates of glycolysis and generate excessive amount of glycerol-3-phosphate. G3P is oxidized by the mitochondrial G3P dehydrogenase 2, which in turn increases ROS production; CAF: ROS promote CAF activation and conversion of fibroblasts into myofibroblasts through TGF-β and CXCL12 (SDF-1)-dependent pathways. (B) Nutrient availability and TME. Both immune and stromal cells participate in a complex metabolic interplay with neoplastic cells. They can collectively adapt in a dynamic manner to the metabolic needs of cancer cells and thus participate in tumorigenesis. Metabolic competition between immune and tumor cells: Tumor cell metabolism modulates nutrient availability in TME, impacting macrophage polarization and immune response. High nutrient availability in the TME favors glycolysis through mTOR signaling and promotes M1 polarization and Teff differentiation. mTORC1 is involved in naïve CD4+ T-cell differentiation into T helper 1 (TH1) and T helper 17 (TH17) cells, supporting an antitumor effect. In contrast, mTORC2 promotes the differentiation of naïve CD4+ T cells into the protumorigenic T helper 2 (TH2) cells. Moreover, M2 macrophages exhibit an OXPHOS metabolism. Interestingly, blocking OXPHOS metabolism induces M1 polarization, while forcing OXPHOS metabolism in M1 macrophages potentiates M2 polarization. Glutamine deprivation promotes the differentiation of naïve CD4+ T cells into FOXP3+ Treg cells and thus induces a shift in the immune response balance, which becomes immunosuppressive. Glutamine deprivation also impacts M2 phenotype by promoting a protumorigenic response. Moreover, glucose availability is also another layer of TIL regulation. As progressing tumors have higher glucose consumption than the regressing ones, TILs from progressing tumors are glucose restricted and exhibit impaired effector functions. Blocking PD-L1 in tumor cells reduces their glycolysis rates by inhibiting mTOR activity, which consequently increases extracellular glucose availability for TILs. Thus, by modulating tumor cell metabolism, one can control nutrient availability for T cells, thus promoting either their antitumor or immunosuppressive functions. Metabolic symbiosis between CAFs and tumor cells: Increased ROS production by cancer cells, in particular the highly diffusible H2O2, stimulates HIF-1 signaling in CAFs. As a consequence, CAFs switch their metabolism toward aerobic glycolysis, through an HIF-1- and oxidative stress-dependent mechanism. This highly glycolytic rate in CAFs provides nutrient and energetic fuels, such as lactate and ketone bodies, to cancer cells. This symbiotic relationship between CAFs and tumor cells is reversible, thus representing a metabolic optimization in cancer treatments. CAF, carcinoma-associated fibroblast; Cav 1, caveolin 1; HIF-1, hypoxia-inducible factor-1; mTOR, mammalian target of rapamycin; SMA, smooth muscle cells; TAM, tumor-associated macrophage; Teff, effector T cell; TIL, tumor-infiltrated lymphocyte; TGF-β, transforming growth factor-β; Treg, regulatory T cell. To see this illustration in color, the reader is referred to the web version of this article at www.liebertpub.com/ars
Paper: Heterogeneity in Cancer Metabolism: New Concepts in an Old Field. Géraldine Gentric, et al. Antioxid Redox Signal. 2017 Mar 20;26(9):462-485. PMC5359687, F6
Pathway figure: Heterogeneity in Cancer Metabolism: New Concepts in an Old Field
